Synthesis of PAF by the remodeling pathway
Role of Platelet-Activating Factor in Cell Death Signaling in the Cornea: A Review. Salomon Esquenazi, et al. Mol Neurobiol. ;42(1):32-38. PMC2929926, F3

Synthesis of PAF by the remodeling pathway. Corneal injury activates PLA2, which releases AA to form lyso-PAF, a biologically inactive intermediate that, by the action of an acetyltransferase, synthesizes PAF. During corneal injury, the rate of PAF synthesis is higher than the degradation and, as a consequence, PAF accumulates []

Automatic matches of the figure's words to Homo sapiens gene names (unchecked): PLA2G10, PLA2G2A, PLA2G2E, PLA2G6, PLA2G12B, PLA2G4A, PLA2G12A, PLA2G1B, PLA2G4D, PLA2G4C, PLA2G7, PLA2G5, PLA2G2F, PLA2G3, PLA2G2D, PLA2G2C
